MNXR188159: Guanosine kinase

Reaction: GMP + H(+) + ADP = guanosine + ATP
Mass and charge balanced.
EC numbers: 2.7.1.73 (inosine kinase)

The same reaction in each source database:
- BiGG GSNK (Guanosine kinase): ADP C10H12N5O10P2 + GMP C10H12N5O8P + H+ = ATP C10H12N5O13P3 + Guanosine
- BiGG GSNKm (Guanosine kinase (mitochondrial)): ADP C10H12N5O10P2 + H+ + GMP C10H12N5O8P = ATP C10H12N5O13P3 + Guanosine
- KEGG R01228 (ATP:guanosine 5'-phosphotransferase): ATP + Guanosine <=> ADP + GMP
- MetaCyc GUANOSINEKIN-RXN: guanosine + ATP => H+ + GMP + ADP
- Rhea 27710: guanosine + ATP = GMP + ADP + H(+)
- ModelSEED rxn00914 (ATP:guanosine 5'-phosphotransferase; R01228; guanosine kinase): ATP + Guanosine = ADP + H+ + GMP
- ModelSEED rxn19878 (GUANOSINEKIN-RXN.m; ATP:guanosine 5'-phosphotransferase; guanosine kinase): ATP + Guanosine = ADP + H+ + GMP
- VMH GSNK: ATP + Guanosine => h + ADP + GMP
- VMH GSNKm: ATP + Guanosine => h + ADP + GMP
